MNXR145154: tetrahydromethanopterin synthesis reaction 14

Reaction: diphosphate (MNXM11) + Didemethylated 7,8-dihydromethanopterin (MNXM7299) = 7,8-dihydropterin-6-ylmethyl-1-(4-aminophenyl)-1-deoxy-5-[1-A-D-ribofuranosyl 5'-triphosphate]-D-ribitol (MNXM6962) + (S)-2-hydroxyglutarate (MNXM733231)
Not balanced or not checked.
Compounds:
- diphosphate (MNXM11; chebi:33019), HO7P2, charge -3, SMILES [H]OP(=O)([O-])OP(=O)([O-])[O-]
- Didemethylated 7,8-dihydromethanopterin (MNXM7299; biggM:dmh2mpt)
- 7,8-dihydropterin-6-ylmethyl-1-(4-aminophenyl)-1-deoxy-5-[1-A-D-ribofuranosyl 5'-triphosphate]-D-ribitol (MNXM6962; biggM:dhadrtpr)
- (S)-2-hydroxyglutarate (MNXM733231; chebi:16782), C5H6O5, charge -2, SMILES O=C([O-])CC[C@H](O)C(=O)[O-]

The same reaction in each source database:
- BiGG H4MPTS14: Diphosphate + Didemethylated 7,8-dihydromethanopterin = (S)-2-Hydroxyglutarate + 7,8-dihydropterin-6-ylmethyl-1-(4-aminophenyl)-1-deoxy-5-[1-A-D-ribofuranosyl 5'-triphosphate]-D-ribitol
- ModelSEED rxn10549 (tetrahydromethanopterin synthesis reaction 14; H4MPTS14): (S)-2-Hydroxyglutarate + 7,8-dihydropterin-6-ylmethyl-1-(4-aminophenyl)-1-deoxy-5-[1-A-D-ribofuranosyl 5'-triphosphate]-D-ribitol = PPi + didemethylated 7,8-dihydromethanopterin
